Organisms with evidence: Paracoccus pantotrophus, Desulfovibrio desulfuricans, Methanosarcina barkeri
Source: MetaCyc
The source copy stores no step order; order and directions below are inferred from shared metabolites.

Reaction steps:
1. siroheme + 2 H+ => 12,18-didecarboxysiroheme + 2 CO2 (EC 4.1.1.111)
   enzyme: siroheme decarboxylase [Paracoccus pantotrophus], encoded by nirH (I6UF18) + nirG (I6TCK3) + nirD-L (I6UH61)
   enzyme: siroheme decarboxylase, gene not recorded (protein siroheme decarboxylase β subunit + siroheme decarboxylase α subunit); cofactors: heme b
   enzyme: siroheme decarboxylase [Desulfovibrio desulfuricans], encoded by ahbA, ahbB
2. 2 S-adenosyl-L-methionine + 12,18-didecarboxysiroheme + 2 reduced unknown electron carrier => Fe-coproporphyrin III + 2 5'-deoxyadenosine + 2 L-methionine + 2 acetate + 2 oxidized unknown electron carrier + 2 H+ (EC 4.1.3.-)
   enzyme: Fe-coproporphyrin synthase [Methanosarcina barkeri], encoded by ahbC (Mbar_A1793); cofactors: a [FeS] iron-sulfur cluster
3. 2 S-adenosyl-L-methionine + Fe-coproporphyrin III => protoheme + 2 CO2 + 2 5'-deoxyadenosine + 2 L-methionine (EC 1.3.98.6)
   enzyme: heme synthase, gene not recorded (protein SAM-dependent heme synthase); cofactors: a [4Fe-4S] iron-sulfur cluster
   enzyme: heme synthase [Desulfovibrio desulfuricans], encoded by ahbD

Genes (7): nirH, nirG, nirD-L, ahbA, ahbB, ahbC, ahbD

This is the pathway heme b biosynthesis III (from siroheme)

Identifier: PWY-7552
Synonyms: alternative heme biosynthesis
Pathway class: Heme b Biosynthesis
Expected taxonomic range: Bacteria; Archaea
